One subsystem of OptFlux repository model iCA1273, a genome-scale metabolic model of an organism that the file does not name: 13 reactions and 24 genes.

reaction | equation | compartment | EC | gene rule | PMID
alanyl aminopeptidase cys gly | Cys Gly + H2O -> L Cysteine + Glycine | cytosol | 3.4.11.1, 3.4.11.2, 3.4.11.23 | ECW_m1042 or ECW_m0351 or ECW_m4620 or ECW_m2749 | -
Cysteine Desulfhydrase | L Cysteine + H2O -> Hydrogen sulfide + Ammonium + Pyruvate | cytosol | 4.4.1.1, 4.4.1.28, 4.4.1.8 | ECW_m4007 or ECW_m3279 | -
cysteine synthase | O Acetyl L serine + Hydrogen sulfide -> Acetate + L Cysteine + H+ | cytosol | 2.5.1.47, 2.5.1.65 | ECW_m2643 or ECW_m2649 | -
D cysteine desulfhydrase | D Cysteine + H2O -> Hydrogen sulfide + Ammonium + Pyruvate | cytosol | 4.4.1.15 | ECW_m2093 | -
L cysteine sulfinic acid desulfurase | 3 Sulfino L alanine + 2 H+ -> L Alanine + sulfur dioxide | cytosol | 4.1.1.12, 4.4.1.1 | ECW_m3021 | -
3 mercaptopyruvate sulfurtransferase | Hydrogen cyanide CHN + Mercaptopyruvate -> H+ + Pyruvate + Thiocyanate CNS | cytosol | 2.8.1.2 | ECW_m2746 | -
Sulfate adenyltransferase | ATP + GTP + H2O + Sulfate -> Adenosine 5' phosphosulfate + GDP + Phosphate + Diphosphate | cytosol | 2.7.7.4 | ECW_m2957 and ECW_m2958 | -
adenylyl sulfate kinase | Adenosine 5' phosphosulfate + ATP -> ADP + H+ + 3' Phosphoadenylyl sulfate | cytosol | 2.7.1.25 | ECW_m2956 | -
phosphoadenylyl sulfate reductase thioredoxin | 3' Phosphoadenylyl sulfate + Reduced thioredoxin -> 2 H+ + Adenosine 3' 5' bisphosphate + Sulfite + Oxidized thioredoxin | cytosol | 1.8.4.8 | (ECW_m2970 and ECW_m2811) or (ECW_m2970 and ECW_m4079) | -
3 5 bisphosphate nucleotidase | H2O + Adenosine 3' 5' bisphosphate -> AMP + Phosphate | cytosol | 3.1.3.7, 3.1.3.97 | - | -
sulfite reductase NADPH2 | 5 H+ + 3 Nicotinamide adenine dinucleotide phosphate reduced + Sulfite -> 3 H2O + Hydrogen sulfide + 3 Nicotinamide adenine dinucleotide phosphate | cytosol | - | ECW_m2971 and ECW_m2972 | -
phosphoadenylyl sulfate reductase glutaredoxin | glutaredoxin reduced + 3' Phosphoadenylyl sulfate -> glutaredoxin oxidized + 2 H+ + Adenosine 3' 5' bisphosphate + Sulfite | cytosol | 1.8.4.8 | (ECW_m2970 and ECW_m0957) or (ECW_m2970 and ECW_m1171) or (ECW_m2970 and ECW_m1821) or (ECW_m2970 and ECW_m3889) | -
serine O acetyltransferase | Acetyl CoA + L Serine <-> O Acetyl L serine + Coenzyme A | cytosol | 2.3.1.30 | ECW_m3886 | -

Genes: ECW_m2956, ECW_m1042, ECW_m0351, ECW_m4620, ECW_m2749, ECW_m2093, ECW_m4007, ECW_m3279, ECW_m2643, ECW_m2649, ECW_m3021, ECW_m2746, ECW_m2970, ECW_m2811, ECW_m4079, ECW_m0957, ECW_m1171, ECW_m1821, ECW_m3889, ECW_m2957, ECW_m2958, ECW_m3886, ECW_m2971, ECW_m2972

Subsystem: Cysteine Metabolism